POLR1A: pathway-derived functional interactions
Reactome functional interaction network. Organism: Homo sapiens.

- POLR1A acts on and is acted on by [activation, catalysis] H3-3A, H3C1, H3C15, H4C1.
- POLR1A is acted on by [activation] CBX3, GSK3B.
- POLR1A is functionally linked, without direction, to [same complex, shared input] BAZ1B, CAVIN1, CCNH, CDK7, DDX21, DEK, EP300, ERCC2, ERCC3, ERCC6, GTF2H1, GTF2H2, GTF2H3, GTF2H4, GTF2H5, KAT2A, KAT2B, MNAT1, MYBBP1A, MYO1C, POLR1B, POLR1C, POLR1D, POLR1E, POLR1F, POLR1G, POLR1H, POLR2E, POLR2F, POLR2H, POLR2K, POLR2L, RRN3, SF3B1, SMARCA5, TAF1A, TAF1B, TAF1C, TAF1D, TBP, TTF1, UBTF.
- POLR1A is functionally linked, without direction, to [shared input] ACTB.